Organism: Homo sapiens

Receptors in cell-cell communication lists:
- S1PR1 (Sphingosine 1-phosphate receptor 1): listed by NicheNet v2

Ligand: ZDHHC5
Protein name: Palmitoyltransferase ZDHHC5